EC 2.7.3.9: phosphoenolpyruvate-protein phosphotransferase (BRENDA) (part 3 of 4)
Reaction: phosphoenolpyruvate + protein histidine = pyruvate + protein N-pros-phosphohistidine

Subunits:
- enzyme I of the PEP:sugar phosphotransferase system is regulated by a monomer-dimer equilibrium. A Mg2+-dependent autophosphorylation by phosphoenolpyruvate requires the homodimer. Physiological concentrations of phosphoenolpyruvate and Mg2+ increase, whereas pyruvate and Mg2+ decrease the amount of dimeric, active dephospho-enzyme I; Escherichia coli [Dimitrova 2003]
- x * 38165, electrospray ionization mass spectrometry; Caldanaerobacter subterraneus subsp. tengcongensis [Navdaeva 2011]
- x * 70000, SDS-PAGE; Treponema denticola [Gonzalez 2005]
- x * 72000, deduced from DNA-sequence; Mycoplasma hyopneumoniae [Chung 2000]
- dimer; Streptococcus salivarius, Bacillus subtilis, Streptomyces coelicolor, Escherichia coli [Casabon 2006, Hurtado-Gomez 2006, Yun 2012]
- dimer (2 * 57000-70000, SDS-PAGE); Salmonella enterica subsp. enterica serovar Typhimurium [Weigel 1982a, Kukuruzinska 1982b]
- dimer (2 * 57000-70000, gel filtration at 4-6°C); Salmonella enterica subsp. enterica serovar Typhimurium [Weigel 1982a]
- dimer (2 * 57000-70000, gel filtration under denaturing conditions); Salmonella enterica subsp. enterica serovar Typhimurium [Kukuruzinska 1982a, Kukuruzinska 1982b]
- dimer (2 * 57000-70000, sedimentation equilibrium centrifugation); Salmonella enterica subsp. enterica serovar Typhimurium [Kukuruzinska 1982a, Kukuruzinska 1982b]
- dimer (2 * 63165,sequence calculation, 2 * 70000-72000, recombinant untagged enzyme, SDS-PAGE, 2 * 62492-63932, recombinant untagged enzyme, mass spectrometry); Streptococcus pneumoniae [Mizrachi Nebenzahl 2016a]
- dimer (2 * 63369, sequence of cDNA); Staphylococcus carnosus [Kohlbrecher 1992]
- dimer (2 * 63489, sequence of cDNA); Escherichia coli [Saffen 1987, De Reuse 1988]
- dimer (2 * 64600, sedimentation equilibrium studies, monomer-dimer-tetramer association); Mycoplasma capricolum [Zhu 1997]
- dimer (2 * 65000, SDS-PAGE, gel filtration at 4-6°C); Escherichia coli [Waygood 1980]
- dimer (2 * 70000, identical, SDS-PAGE, N-terminal amino acid sequence); Enterococcus faecalis [Alpert 1985]
- dimer (dimer is the active form of enzyme, overview); Mycoplasma capricolum [Ginsburg 2002]
- dimer (dimerization is induced by phosphoenolpyruvate and Mg2+, dimer is the active form of enzyme); Escherichia coli [Misset 1980]
- dimer (enzyme exists in a monomer-dimer equilibrium, monomer-dimer association regulates activity); Escherichia coli [Chauvin 1994a, Chauvin 1994b, Dimitrova 2002]
- dimer (homodimers accept phosphoryl group from phosphoenolpyruvate, monomer does not); Escherichia coli [Patel 2006a]
- dimer (only the dimer accepts the phoshphoryl group from phosphoenolpyruvate, the monomer consists of two major domains at the N- and C- termini, the C- terminal domain forms dimers before Mg2+, phosphoenolpyruvate and the N- terminal domain bind); Escherichia coli [Patel 2006b]
- dimer (the dimer of enzyme I, EI2, can phosphorylate multiple molecules of HPr without dissociating to a monomer); Escherichia coli [Meadow 2005]
- dimer (the enzyme is dimeric at room temperature and dissociates to a catalytically not active monomer at 4-6°C); Escherichia coli [Waygood 1980]
- dimer dimerization is induced by phosphoenolpyruvate and Mg2+, dimer is the active form of enzyme; Staphylococcus carnosus [Huebner 1995]
- homodimer (2 * 63165, calculated from amino acid sequence); Streptococcus pneumoniae [Mizrachi Nebenzahl 2016b]
- homodimer (2 * 65400, calculated from amino acid sequence); Streptococcus pneumoniae [Mizrachi Nebenzahl 2016b]
- homodimer (2 * 72000, SDS-PAGE); Streptococcus pneumoniae [Mizrachi Nebenzahl 2016b]
- homodimer (2 * 75000, HAT-tagged enzyme, SDS-PAGE); Streptococcus pneumoniae [Mizrachi Nebenzahl 2016b]
- monomer (1 * 27900, calculated from amino acid sequence); Streptomyces coelicolor [Romero-Beviar 2010]
- monomer (1 * 28200, sedimentation velocity analysis); Streptomyces coelicolor [Romero-Beviar 2010]
- monomer or dimer (x * 63500, enzyme I, EI, the monomer undergoes a monomer/dimer transition and only the dimer form accepts the phosphoryl group from phosphoenolpyruvate. The crystal structure of EI, PDB ID 1ZYM, reveals a dimeric protein in which each subunit comprises three domains: a domain that binds the partner HPr, a domain that carries the phosphorylated histidine residue, and a PEP-binding domain); Escherichia coli [Huang 2013]
- tetramer (4 * 64600, sedimentation equilibrium studies, monomer-dimer-tetramer association); Mycoplasma capricolum [Zhu 1997]
- tetramer (alpha2,beta,gamma, 2 * 44500 + 1 * 62000 + 1 * 64500, SDS-PAGE, N-terminal amino acid sequence); Mycoplasma capricolum [Jaffor Ullah 1977]

Molecular weight:
- 120091 Da (MALDI-TOF mass spectrometry); Streptococcus pneumoniae [Mizrachi Nebenzahl 2016b]
- 120100 Da (recombinant untagged enzyme, mass spectrometry); Streptococcus pneumoniae [Mizrachi Nebenzahl 2016a]
- 130000 Da (calculated from amino acid sequence); Escherichia coli [Yun 2012]
- 130000 Da (dimer, gel filtration); Streptococcus salivarius [Casabon 2006]
- 130000 Da (gel filtration); Bacillus subtilis [Casabon 2006]
- 130000-150000 Da (gel filtration at room temperature); Salmonella enterica subsp. enterica serovar Typhimurium [Weigel 1982a, Kukuruzinska 1982b]
- 135000 Da (gel filtration at room temperature, sedimentation velocity); Escherichia coli [Waygood 1980]
- 135000 Da (size exclusion chromatography); Streptococcus salivarius [Vadeboncoeur 1983]
- 140000 Da (size exclusion chromatography); Enterococcus faecalis [Alpert 1985]
- 160000 Da (gel filtration); Cereibacter sphaeroides [Brouwer 1982]
- 220000 Da (gel filtration); Mycoplasma capricolum [Jaffor Ullah 1977]
- 27900 Da (1 * 27900, calculated from amino acid sequence); Streptomyces coelicolor [Romero-Beviar 2010]
- 28200 Da (1 * 28200, sedimentation velocity analysis); Streptomyces coelicolor [Romero-Beviar 2010]
- 38165 Da (x * 38165, electrospray ionization mass spectrometry); Caldanaerobacter subterraneus subsp. tengcongensis [Navdaeva 2011]
- 44500 Da (alpha2,beta,gamma, 2 * 44500 + 1 * 62000 + 1 * 64500, SDS-PAGE, N-terminal amino acid sequence); Mycoplasma capricolum [Jaffor Ullah 1977]
- 62000 Da (alpha2,beta,gamma, 2 * 44500 + 1 * 62000 + 1 * 64500, SDS-PAGE, N-terminal amino acid sequence); Mycoplasma capricolum [Jaffor Ullah 1977]
- 63369 Da (2 * 63369, sequence of cDNA); Staphylococcus carnosus [Kohlbrecher 1992]
- 63489 Da (2 * 63489, sequence of cDNA); Escherichia coli [Saffen 1987, De Reuse 1988]
- 63500 Da; Escherichia coli [Huang 2013]
- 64500 Da (alpha2,beta,gamma, 2 * 44500 + 1 * 62000 + 1 * 64500, SDS-PAGE, N-terminal amino acid sequence); Mycoplasma capricolum [Jaffor Ullah 1977]
- 64600 Da (2 * 64600, sedimentation equilibrium studies, monomer-dimer-tetramer association); Mycoplasma capricolum [Zhu 1997]
- 64600 Da (4 * 64600, sedimentation equilibrium studies, monomer-dimer-tetramer association); Mycoplasma capricolum [Zhu 1997]
- 65000 Da (2 * 65000, SDS-PAGE, gel filtration at 4-6°C); Escherichia coli [Waygood 1980]
- 70000 Da (2 * 70000, identical, SDS-PAGE, N-terminal amino acid sequence); Enterococcus faecalis [Alpert 1985]
- 70000 Da (monomer, gel filtration at 4-6°C); Salmonella enterica subsp. enterica serovar Typhimurium [Kukuruzinska 1982b]
- 70000 Da (x * 70000, SDS-PAGE); Treponema denticola [Gonzalez 2005]
- 72000 Da (x * 72000, deduced from DNA-sequence); Mycoplasma hyopneumoniae [Chung 2000]

pH optimum:
- 5.9 (HPr(Ser-P) as substrate); Streptococcus salivarius [Casabon 2006]
- 6.1 (HPr(S46D) as substrate); Streptococcus salivarius [Casabon 2006]
- 6.1 (HPr(Ser-P) as substrate); Bacillus subtilis [Casabon 2006]
- 6.5-7.5; Salmonella enterica subsp. enterica serovar Typhimurium [Weigel 1982a]
- 6.7; Salmonella enterica subsp. enterica serovar Typhimurium [Weigel 1982a]
- 7; Salmonella enterica subsp. enterica serovar Typhimurium [Weigel 1982b]
- 7 (HPr as substrate); Streptococcus salivarius [Casabon 2006]
- 7.2; Salmonella enterica subsp. enterica serovar Typhimurium, Escherichia coli [Kukuruzinska 1982b, Waygood 1980]
- 7.4; Pseudomonas aeruginosa [Durham 1982]
- 7.9 (HPr as substrate); Bacillus subtilis [Casabon 2006]
- 8.2 (in presence of Mg2+); Salmonella enterica subsp. enterica serovar Typhimurium [Saier 1980]

pH range:
- 5-7.5 (HPr(Ser-P) and HPr(S46D) as substrates); Streptococcus salivarius [Casabon 2006]
- 5.8-8.5 (less than 50% of maximal activity above and below); Escherichia coli [Waygood 1980]
- 5.9-7.5 (HPr(Ser-P) as substrate); Bacillus subtilis [Casabon 2006]
- 5.9-8.5 (HPr as substrate); Streptococcus salivarius [Casabon 2006]
- 6.5-8.5 (HPr as substrate); Bacillus subtilis [Casabon 2006]

Temperature optimum:
- 23 °C (assay at); Escherichia coli [Waygood 1980]
- 32 °C (assay at); Pseudomonas aeruginosa [Durham 1982]
- 37 °C (assay at); Salmonella enterica subsp. enterica serovar Typhimurium, Escherichia coli, Mycoplasma capricolum [Saier 1980, Misset 1980, Jaffor Ullah 1977]

pH stability:
- effect of pH on hydrolysis of phospho-enzyme I complex; Salmonella enterica subsp. enterica serovar Typhimurium [Weigel 1982b]
- 6-8 (tertiary structure remains intact, unfolding at lower and higher pH values); Streptomyces coelicolor [Hurtado-Gomez 2006]
- 6.5-7.5 (dimerization of the enzyme depends on pH); Escherichia coli [Patel 2006a]
- 7 (loss of activity above); Enterococcus faecalis [Alpert 1985]

Thermal stability:
- thermodynamic properties; Salmonella enterica subsp. enterica serovar Typhimurium [LiCalsi 1991]
- thermodynamic properties of N-terminal domain; Escherichia coli [Chauvin 1996]
- 15-35 °C (dimerization of the enzyme depends on the temperature); Escherichia coli [Patel 2006a]
- 26-46 °C (depends on the presence of effectors like phosphoenolpyruvate and Mg2+, thermal denaturation is reversible); Streptomyces coelicolor [Hurtado-Gomez 2006]
- 47.5 °C (stable up to, phosphoenolpyruvate stabilizes, Mg2+ destabilizes); Salmonella enterica subsp. enterica serovar Typhimurium [Saier 1980]

Stability:
- labile in purified state, sensitive to sulfhydryl reagents; Salmonella enterica subsp. enterica serovar Typhimurium [Kukuruzinska 1982b]
- stability of tertiary structure; Salmonella enterica subsp. enterica serovar Typhimurium [LiCalsi 1991]

Storage:
- -18°C, 0.05 M potassium phosphate buffer, pH 6.5, 0.2 mM dithioerythritol, 1 mM EDTA, several months; Salmonella enterica subsp. enterica serovar Typhimurium [Kukuruzinska 1982b]
- -18°C, 0.1 M potassium phosphate buffer, or 0.01 M Tris buffer, pH 6.5, 1 mM EDTA, 0.5 mM dithioerythritol, 5 mM MgCl2, 2-3 months stable; Salmonella enterica subsp. enterica serovar Typhimurium [Weigel 1982a]
- -20°C, 10 mM potassium phosphate buffer, pH 7.5, 0.1 M KCl, 20% glycerol, no significant loss of activity in several months; Streptococcus salivarius [Vadeboncoeur 1983]
- -20°C, 25 mM sodium phosphate buffer, pH 7.2, 1 mM NaN3, dithiothreitol, stable for months, but instable in Tris buffer; Escherichia coli [Hoving 1982]
- -20°C, lyophilized, indefinitely stable; Escherichia coli [Robillard 1979]
- -20°C, phosphate buffer, pH 7.0, protein concentration 1 mg/ml, stable for at least 14 months; Mycoplasma capricolum [Jaffor Ullah 1977]
- 4°C, lyophilized, or acidic solution, several months stable; Enterococcus faecalis [Alpert 1985]
- at -80°C; Streptomyces coelicolor [Hurtado-Gomez 2006]
- several months at -80°C, up to 1 h at 37°C; Streptococcus salivarius [Casabon 2006]
- storage solution contains 5 mM MgCl2 and phosphoenolpyruvate; Staphylococcus carnosus [Marquez 2006]

Crystal structure:
- by vapour diffusion in hanging drops in presence of Mg2+, phosphoenolpyruvate and oxalate; Escherichia coli [Teplyakov 2006]
- C-terminal domain of enzyme I in complex with phosphoenolpyruvate, sitting drop vapor diffusion method, using 0.1 M succinic acid (pH 7.0), and 15% PEG3350 at 20°C; Caldanaerobacter subterraneus subsp. tengcongensis [Navdaeva 2011]
- crystals of the full length enzyme by vapour diffusion; Staphylococcus carnosus [Marquez 2006]
- putative structural models of the N- and C-terminal domains; Streptomyces coelicolor [Hurtado-Gomez 2006]
- structure of the phosphoenolpyruvate-binding enzyme I-domain PEP: sugar phosphotransferase system, sitting-drop, vapor-diffusion method; Caldanaerobacter subterraneus subsp. tengcongensis [Oberholzer 2005]

Cloning:
- expressed in Escherichia coli BL21(DE3) cells; Streptococcus pneumoniae [Mizrachi Nebenzahl 2016b]
- expressed in Escherichia coli C41 cells; Streptomyces coelicolor [Domenech 2012b]
- expressed in Escherichia coli K-12 and Rosetta (DE3) cells; Caldanaerobacter subterraneus subsp. tengcongensis [Navdaeva 2011]
- expressed in Escherichia coli strain JW2409-1; Bacillus subtilis [Morabbi Heravi 2018]
- expressed in Rosetta (DE3) cells; Caldanaerobacter subterraneus subsp. tengcongensis [Oberholzer 2005]
- expression in Escherichia coli; Streptococcus thermophilus, Streptococcus salivarius, Bacillus subtilis, Streptomyces coelicolor, Staphylococcus carnosus [Cochu 2003, Casabon 2006, Hurtado-Gomez 2006, Marquez 2006]
- gene ptsI; Salmonella enterica subsp. enterica serovar Typhimurium [Sutrina 2007]
- gene ptsI encoding the enzyme, DNA and amino acid sequence determination and analysis, transcriptional organization and expression analysis, the genes encoding PTS components, namely ptsI, ptsH, and ptsF belong to the fructose-PTS gene cluster, whereas ptsG and ptsS are located in two separate regions. A gene coding for the DeoR-type transcriptional regulator sugR is involved in the transcriptional regulation of the fructose-PTS cluster genes of the C. glutamicum genome, overview. Organization of the intergenic region between the genes ptsI and cg2118 containing the binding motifs A and B; Corynebacterium glutamicum [Gaigalat 2007]
- gene ptsI encoding the enzyme, DNA and amino acid sequence determination and analysis, transcriptional organization and expression analysis, the genes encoding PTS components, namely ptsI, ptsH, and ptsF belong to the fructose-PTS gene cluster, whereas ptsG and ptsS are located in two separate regions. A gene coding for the DeoR-type transcriptional regulator sugR is involved in the transcriptional regulation of the fructose-PTS cluster genes of the Corynebacterium glutamicum genome, overview. Organization of the intergenic region between the genes ptsI and cg2118 containing the binding motifs A and B; Corynebacterium glutamicum [Gaigalat 2007]
- gene ptsI, DNA and amino acid sequence determination and analysis, subcloning in Escherichia coli strain DH5alpha, recombinant expression in Escherichia coli strain BL21(DE3)pLysS; Streptococcus pneumoniae [Mizrachi Nebenzahl 2016a]
- in overproducing transformants; Escherichia coli [Patel 2006a]
- in overproducing transformants, also the N- and C- terminal domain of the enzyme were cloned and expressed separately; Escherichia coli [Patel 2006b]
- mutant enzyme H186D is expressed in Escherichia coli C41 cells; Streptomyces coelicolor [Domenech 2012a]
- overexpression of His-tagged protein in Escherichia coli; Treponema denticola [Gonzalez 2005]
- the C-terminal and N-terminal domains of enzyme I are expressed in Escherichia coli BL21star(DE3) cells; Escherichia coli [Yun 2012]
- the N-terminal domain of enzyme I from Streptomyces coelicolor is expressed in Escherichia coli BL21(DE3) cells; Streptomyces coelicolor [Romero-Beviar 2010]

Purification:
- ammonium sulfate precipitation and Superdex S200 gel filtration; Streptococcus pneumoniae [Mizrachi Nebenzahl 2016b]
- DEAE column chromatography and Superdex 200 gel filtration; Escherichia coli [Yun 2012]
- from overproducing transformants; Escherichia coli [Patel 2006a]
- from overproducing transformants, also the N and C terminal domain of the enzyme; Escherichia coli [Patel 2006b]
- Ni-resin column chromatography and gel G-200 Superdex filtration; Streptomyces coelicolor [Romero-Beviar 2010]
- Ni2+ resin column chromatography, and gel filtration; Streptomyces coelicolor [Domenech 2012b]
- Ni2+-NTA column chromatography and gel filtration; Caldanaerobacter subterraneus subsp. tengcongensis [Navdaeva 2011]
- of the recombinant protein; Streptococcus salivarius, Bacillus subtilis, Streptomyces coelicolor, Staphylococcus carnosus [Casabon 2006, Hurtado-Gomez 2006, Marquez 2006]
- Talon metal affinity resin column chromatography or Strep-Tactin resin column chromatography; Bacillus subtilis [Morabbi Heravi 2018]

Application:
- drug development (enzyme I, EI, of the phosphoenolpyruvate phosphotransferase system isa drug target to develop antimicrobial agents, xanthone derivatives have high potential to be developed as antibiotics); Escherichia coli [Huang 2013]
- drug development (the enzyme is a target for antibacterial drugs. These drugs can be obtained from peptides or protein fragments able to interfere with the first reaction of the protein cascade: the phosphorylation of the HPr by the first enzyme, the so-called enzyme enzyme I, overview); Streptomyces coelicolor [Hurtado-Gomez 2008]
- medicine (recombinant enzyme and anti-enzyme antiserum inhibit adhesion of Streptococcus pneumoniae to cultured human lung adenocarcinoma A-549 cells); Streptococcus pneumoniae [Mizrachi Nebenzahl 2016b]
- medicine (the enzyme can function as an adhesin, evaluation of its potential as a vaccine. Immunization with rPtsA protects mice against a sublethal intranasal and a lethal intravenous pneumococcal challenge. PtsA binding peptides derived from its putative target molecules can be considered for development of therapeutics, and rPtsA is a candidate for vaccine development); Streptococcus pneumoniae [Mizrachi Nebenzahl 2016a]
- medicine (virulence of enzyme deletion mutants); Salmonella enterica subsp. enterica serovar Typhimurium, Haemophilus influenzae, Staphylococcus aureus [Kok 2003]

References:
[Zhu 1997] Zhu, P.P.; Nosworthy, N.; Ginsburg, A.; Miyata, M.; Seok, Y.J.; Peterkofsky, A. Expression, purification, and characterization of enzyme IIAglc of the phosphoenolpyruvate:sugar phosphotransferase system of Mycoplasma capricolum (1997), Biochemistry, 36, 6947-6953.
[Chauvin 1994a] Chauvin, F.; Brand, L.; Roseman, S. Sugar transport by the bacterial phosphotransferase system. Characterization of the Escherichia coli enzyme I monomer/dimer transition kinetics by fluorescence anisotropy (1994), J. Biol. Chem., 269, 20270-20274.
[Chauvin 1994b] Chauvin, F.; Brand, L.; Roseman, S. Sugar transport by the bacterial phosphotransferase system. Characterization of the Escherichia coli enzyme I monomer/dimer equilibrium by fluorescence anisotropy (1994), J. Biol. Chem., 269, 20263-20269.
[Kohlbrecher 1992] Kohlbrecher, D.; Eisermann, R.; Hengstenberg, W. Staphylococcal phosphoenolpyruvate-dependent phosphotransferase system: molecular cloning and nucleotide sequence of the Staphylococcus carnosus ptsI gene and expression and complementation studies of the gene product (1992), J. Bacteriol., 174, 2208-2214.
[Alpert 1985] Alpert, C.A.; Frank, R.; Stüber, K.; Deutscher, J.; Hengstenberg, W. Phosphoenolpyruvate-dependent protein kinase enzyme I of Streptococcus faecalis: purification and properties of the enzyme and characterization of its active center (1985), Biochemistry, 24, 959-964.
[Vadeboncoeur 1983] Vadeboncoeur, C.; Proulx, M.; Trahan, L. Purification of proteins similar to HPr and enzyme I from the oral bacterium Streptococcus salivarius. Biochemical and immunochemical properties (1983), Can. J. Microbiol., 29, 1694-1705.
[Weigel 1982a] Weigel, N.; Waygood, E.B.; Kukuruzinska, M.A.; Nakazawa, A.; Roseman, S. Sugar transport by the bacterial phosphotransferase system. Isolation and characterization of enzyme I from Salmonella typhimurium (1982), J. Biol. Chem., 257, 14461-14469.
[Kukuruzinska 1982a] Kukuruzinska, M.A.; Harrington, W.F.; Roseman, S. Sugar transport by the bacterial phosphotransferase system. Studies on the molecular weight and association of enzyme I (1982), J. Biol. Chem., 257, 14470-14476.
[Weigel 1982b] Weigel, N.; Kukuruzinska, M.A.; Nakazawa, A.; Waygood, E.B.; Roseman, S. Sugar transport by the bacterial phosphotransferase system. Phosphoryl transfer reactions catalyzed by enzyme I of Salmonella typhimurium (1982), J. Biol. Chem., 257, 14477-14491.
[Hoving 1982] Hoving, H.; Koning, J.H.; Robillard, G.T. Escherichia coli phosphoenolpyruvate-dependent phosphotransferase system: role of divalent metals in the dimerization and phosphorylation of enzyme I (1982), Biochemistry, 21, 3128-3136.
[Brouwer 1982] Brouwer, M.; Elferink, M.G.L.; Robillard, G.T. Phosphoenolpyruvate-dependent fructose phosphotransferase system of Rhodopseudomonas sphaeroides: purification and physicochemical and immunochemical characterization of a membrane-associated enzyme I (1982), Biochemistry, 21, 82-88.
[Durham 1982] Durham, D.R.; Phibbs, P.V. Fractionation and characterization of the phosphoenolpyruvate: fructose 1-phosphotransferase system from Pseudomonas aeruginosa (1982), J. Bacteriol., 149, 534-541.
[Kukuruzinska 1982b] Kukuruzinska, M.A.; Weigel, N.; Waygood, E.B. Enzyme I from Salmonella typhimurium (1982), Methods Enzymol., 90, 431-436.
[Waygood 1980] Waygood, E.B.; Steeves, T. Enzyme I of the phosphoenolpyruvate: sugar phosphotransferase system of Escherichia coli. Purification to homogeneity and some properties (1980), Can. J. Biochem., 58, 40-48.
[Saier 1980] Saier, M.H.; Schmidt, M.R.; Lin, P. Phosphoryl exchange reaction catalyzed by enzyme I of the bacterial phosphoenolpyruvate: sugar phosphotransferase system. Kinetic characterization (1980), J. Biol. Chem., 255, 8579-8584.
[Misset 1980] Misset, O.; Brouwer, M.; Robillard, G.T. Escherichia coli phosphoenolpyruvate-dependent phosphotransferase system. Evidence that the dimer is the active form of enzyme I (1980), Biochemistry, 19, 883-890.
[Robillard 1979] Robillard, G.T.; Dooijewaard, G.; Lolkema, J. Escherichia coli phosphoenolpyruvate dependent phosphotransferase system. Complete purification of enzyme I by hydrophobic interaction chromatography (1979), Biochemistry, 18, 2984-2989.
[Jaffor Ullah 1977] Jaffor Ullah, A.H.; Cirillo, V.P. Mycoplasma phosphoenolpyruvate-dependent sugar phosphotransferase system: purification and characterization of enzyme I (1977), J. Bacteriol., 131, 988-996.
[Saffen 1987] Saffen, D.W.; Presper, K.A.; Doering, T.L.; Roseman, S. Sugar transport by the bacterial phosphotransferase system. Molecular cloning and structural analysis of the Escherichia coli ptsH, ptsI, and crr genes (1987), J. Biol. Chem., 262, 16241-16253.
[LiCalsi 1991] LiCalsi, C.; Crocenzi, T.S.; Freire, E.; Roseman, S. Sugar transport by the bacterial phosphotransferase system. Structural and thermodynamic domains of enzyme I of Salmonella typhimurium (1991), J. Biol. Chem., 266, 19519-19527.
[De Reuse 1988] De Reuse, H.; Danchin, A. The ptsH, ptsI, and crr genes of the Escherichia coli phosphoenolpyruvate-dependent phosphotransferase system: a complex operon with several modes of transcription (1988), J. Bacteriol., 170, 3827-3837.
[Chauvin 1996] Chauvin, F.; Fomenkov, A.; Johnson, C.R.; Roseman, S. The N-terminal domain of Escherichia coli enzyme I of the phosphoenolpyruvate/glycose phosphotransferase system: molecular cloning and characterization (1996), Proc. Natl. Acad. Sci. USA, 93, 7028-7031.
[Dimitrova 2002] Dimitrova, M.N.; Szczepanowski, R.H.; Ruvinov, S.B.; Peterkofsky, A.; Ginsburg, A. Interdomain Interaction and Substrate Coupling Effects on Dimerization and Conformational Stability of Enzyme I of the Escherichia coli Phosphoenolpyruvate:Sugar Phosphotransferase System (2002), Biochemistry, 41, 906-913.
[Ginsburg 2002] Ginsburg, A.; Peterkofsky, A. Enzyme I: The gateway to the bacterial phosphoenolpyruvate:sugar phosphotransferase system (2002), Arch. Biochem. Biophys., 397, 273-278.
[Chung 2000] Chung, T.L.; Farh, L.; Chen, Y.L.; Shiuan, D. Molecular cloning and characterization of a unique 60 kDa/72 kDa antigen gene encoding enzyme I of the phosphoenolpyruvate: sugar phosphotransferase system (PTS) of Mycoplasma hyopneumoniae (2000), J. Biochem., 128, 261-269.
[Huebner 1995] Huebner, G.; Koenig, S.; Koch, M.H.J.; Hengstenberg, W. Influence of Phosphoenolpyruvate and Magnesium Ions on the Quaternary Structure of Enzyme I of the Phosphotransferase System from Gram-Positive Bacteria (1995), Biochemistry, 34, 15700-15703.
[Kok 2003] Kok, M.; Bron, G.; Erni, B.; Mukhija, S. Effect of enzyme I of the bacterial phosphoenolpyruvate: sugar phosphotransferase system (PTS) on virulence in a murine model (2003), Microbiology, 149, 2645-2652.
[Cochu 2003] Cochu, A.; Vadeboncoeur, C.; Moineau, S.; Frenette, M. Genetic and biochemical characterization of the phosphoenolpyruvate:glucose/mannose phosphotransferase system of Streptococcus thermophilus (2003), Appl. Environ. Microbiol., 69, 5423-5432.
[Meadow 2005] Meadow, N.D.; Mattoo, R.L.; Savtchenko, R.S.; Roseman, S. Transient state kinetics of Enzyme I of the phosphoenolpyruvate:glycose phosphotransferase system of Escherichia coli: equilibrium and second-order rate constants for the phospho transfer reactions with phosphoenolpyruvate and HPr (2005), Biochemistry, 44, 12790-12796.
[Gonzalez 2005] Gonzalez, C.F.; Stonestrom, A.J.; Lorca, G.L.; Saier, M.H., Jr. Biochemical characterization of phosphoryl transfer involving HPr of the phosphoenolpyruvate-dependent phosphotransferase system in Treponema denticola, an organism that lacks PTS permeases (2005), Biochemistry, 44, 598-608.
[Oberholzer 2005] Oberholzer, A.E.; Bumann, M.; Schneider, P.; Bachler, C.; Siebold, C.; Baumann, U.; Erni, B. Crystal structure of the phosphoenolpyruvate-binding enzyme I-domain from the Thermoanaerobacter tengcongensis PEP:sugar phosphotransferase system (PTS) (2005), J. Mol. Biol., 346, 521-532.
[Dimitrova 2003] Dimitrova, M.N.; Peterkofsky, A.; Ginsburg, A. Opposing effects of phosphoenolpyruvate and pyruvate with Mg(2+) on the conformational stability and dimerization of phosphotransferase enzyme I from Escherichia coli (2003), Protein Sci., 12, 2047-2056.
[Casabon 2006] Casabon, I.; Couture, M.; Vaillancourt, K.; Vadeboncoeur, C. Synthesis of HPr(Ser-P)(His-P) by enzyme I of the phosphoenolpyruvate: sugar phosphotransferase system of Streptococcus salivarius (2006), Biochemistry, 45, 6692-6702.
[Hurtado-Gomez 2006] Hurtado-Gomez, E.; Fernandez-Ballester, G.; Nothaft, H.; Gomez, J.; Titgemeyer, F.; Neira, J.L. Biophysical characterization of the enzyme I of the Streptomyces coelicolor phosphoenolpyruvate:sugar phosphotransferase system (2006), Biophys. J., 90, 4592-4604.
[Patel 2006a] Patel, H.V.; Vyas, K.A.; Savtchenko, R.; Roseman, S. The monomer/dimer transition of enzyme I of the Escherichia coli phosphotransferase system (2006), J. Biol. Chem., 281, 17570-17578.
[Patel 2006b] Patel, H.V.; Vyas, K.A.; Mattoo, R.L.; Southworth, M.; Perler, F.B.; Comb, D.; Roseman, S. Properties of the C-terminal domain of enzyme I of the Escherichia coli phosphotransferase system (2006), J. Biol. Chem., 281, 17579-17587.
[Marquez 2006] Marquez, J.; Reinelt, S.; Koch, B.; Engelmann, R.; Hengstenberg, W.; Scheffzek, K. Structure of the full-length enzyme I of the phosphoenolpyruvate-dependent sugar phosphotransferase system (2006), J. Biol. Chem., 281, 32508-32515.
[Teplyakov 2006] Teplyakov, A.; Lim, K.; Zhu, P.P.; Kapadia, G.; Chen, C.C.; Schwartz, J.; Howard, A.; Reddy, P.T.; Peterkofsky, A.; Herzberg, O. Structure of phosphorylated enzyme I, the phosphoenolpyruvate:sugar phosphotransferase system sugar translocation signal protein (2006), Proc. Natl. Acad. Sci. USA, 103, 16218-16223.
[Hurtado-Gomez 2008] Hurtado-Gomez, E.; Abian, O.; Munoz, F.J.; Hernaiz, M.J.; Velazquez-Campoy, A.; Neira, J.L. Defining the epitope region of a peptide from the Streptomyces coelicolor phosphoenolpyruvate:sugar phosphotransferase system able to bind to the enzyme I (2008), Biophys. J., 95, 1336-1348.
[Gaigalat 2007] Gaigalat, L.; Schlueter, J.P.; Hartmann, M.; Mormann, S.; Tauch, A.; Puehler, A.; Kalinowski, J. The DeoR-type transcriptional regulator SugR acts as a repressor for genes encoding the phosphoenolpyruvate:sugar phosphotransferase system (PTS) in Corynebacterium glutamicum (2007), BMC Mol. Biol., 8, 104.
[Sutrina 2007] Sutrina, S.L.; Inniss, P.I.; Lazarus, L.; Inglis, L.; Maximilien, J. Replacing the general energy-coupling proteins of the phosphoenolpyruvate:sugar phosphotransferase system of Salmonella typhimurium with fructose-inducible counterparts results in the inability to utilize nonphosphotransferase system sugars (2007), Can. J. Microbiol., 53, 586-598.
[Domenech 2012a] Domenech, R.; Martinez-Gomez, A.; Aguado-Llera, D.; Martinez-Rodriguez, S.; Clemente-Jimenez, J.; Velazquez-Campoy, A.; Neira, J. Stability and binding of the phosphorylated species of the N-terminal domain of enzyme I and the histidine phosphocarrier protein from the Streptomyces coelicolor phosphoenolpyruvate:sugar phosphotransferase system (2012), Arch. Biochem. Biophys., 526, 44-53.
[Navdaeva 2011] Navdaeva, V.; Zurbriggen, A.; Waltersperger, S.; Schneider, P.; Oberholzer, A.; Baehler, P.; Baechler, C.; Grieder, A.; Baumann, U.; Erni, B. Phosphoenolpyruvate: sugar phosphotransferase system from the hyperthermophilic Thermoanaerobacter tengcongensis (2011), Biochemistry, 50, 1184-1193.
[Domenech 2012b] Domenech, R.; Martinez-Rodriguez, S.; Velazquez-Campoy, A.; Neira, J.L. Peptides as inhibitors of the first phosphorylation step of the Streptomyces coelicolor phosphoenolpyruvate: sugar phosphotransferase system (2012), Biochemistry, 51, 7393-7402.
[Romero-Beviar 2010] Romero-Beviar, M.; Martinez-Rodriguez, S.; Prieto, J.; Goormaghtigh, E.; Ariz, U.; Martinez-Chantar, M. de la L.; Gomez, J.; Neira, J.L. The N-terminal domain of the enzyme I is a monomeric well-folded protein with a low conformational stability and residual structure in the unfolded state (2010), Protein Eng. Des. Sel., 23, 729-742.
[Yun 2012] Yun, Y.; Suh, J. Calorimetric and spectroscopic investigation of the interaction between the C-terminal domain of enzyme I and its ligands (2012), Protein Sci., 21, 1726-1733.
[Huang 2013] Huang, K.J.; Lin, S.H.; Lin, M.R.; Ku, H.; Szkaradek, N.; Marona, H.; Hsu, A.; Shiuan, D. Xanthone derivatives could be potential antibiotics: virtual screening for the inhibitors of enzyme I of bacterial phosphoenolpyruvate-dependent phosphotransferase system (2013), J. Antibiot., 66, 453-458.
[Mizrachi Nebenzahl 2016a] Mizrachi Nebenzahl, Y.; Blau, K.; Kushnir, T.; Shagan, M.; Portnoi, M.; Cohen, A.; Azriel, S.; Malka, I.; Adawi, A.; Kafka, D.; Dotan, S.; Guterman, G.; Troib, S.; Fishilevich, T.; Gershoni, J.M.; Braiman, A.; Mitchell, A.M.; Mitchell, T.J.; Porat, N.; Goliand, I.; Chalifa Caspi, V.; Swiatlo, E.; Tal, M.; Ellis, R.; Elia, N.; Dagan, R. Streptococcus pneumoniae cell-wall-localized phosphoenolpyruvate protein phosphotransferase can function as an adhesin: identification of its host target molecules and evaluation of its potential as a vaccine (2016), PLoS ONE, 11, e0150320.
[Morabbi Heravi 2018] Morabbi Heravi, K.; Altenbuchner, J. Cross talk among transporters of the phosphoenolpyruvate-dependent phosphotransferase system in Bacillus subtilis (2018), J. Bacteriol., 200, e00213-18 .
[Mizrachi Nebenzahl 2016b] Mizrachi Nebenzahl, Y.; Blau, K.; Kushnir, T.; Shagan, M.; Portnoi, M.; Cohen, A.; Azriel, S.; Malka, I.; Adawi, A.; Kafka, D.; Dotan, S.; Guterman, G.; Troib, S.; Fishilevich, T.; Gershoni, J.M.; Braiman, A.; Mitchell, A.M.; Mitchell, T.J.; Porat, N.; Goliand, I.; Chalifa Caspi, V.; Swiatlo, E.; Tal, Streptococcus pneumoniae cell-wall-localized phosphoenolpyruvate protein phosphotransferase can function as an adhesin identification of its host target molecules and evaluation of its potential as a vaccine (2016), PLoS ONE, 11, e0150320 .